6-hydroxy-2,5,7,8-tetramethylchroman-2-carboxylic acid
Oryctolagus cuniculus, Comparative Toxicogenomics Database, MeSH C010643

Interactions in context:
- 6-hydroxy-2,5,7,8-tetramethylchroman-2-carboxylic acid inhibits the reaction [[Tetrachlorodibenzodioxin results in increased activity of CASP3 protein] which results in increased activity of PRKCD protein] (PMID 20846705)
- 6-hydroxy-2,5,7,8-tetramethylchroman-2-carboxylic acid inhibits the reaction [Tetrachlorodibenzodioxin affects the localization of PRKCD protein] (PMID 20846705)

Effects on cell and tissue processes:
- 6-hydroxy-2,5,7,8-tetramethylchroman-2-carboxylic acid inhibits the reaction [Tetrachlorodibenzodioxin results in increased apoptotic process], in Chondrocytes, Cells, Cultured (PMID 20846705)
- 6-hydroxy-2,5,7,8-tetramethylchroman-2-carboxylic acid inhibits the reaction [Tetrachlorodibenzodioxin results in increased response to oxidative stress], in Chondrocytes, Cells, Cultured (PMID 20153503)
